source (SBML model, repository sybila/biodivine-boolean-models) (part 2 of 2)

Organism: Homo sapiens

- QUIN_simple_molecule: level 1 if sa38 = 1; otherwise 0
   inputs: ACS_simple_molecule (activates)
   Reactome ID:R-HSA-197187.2
- NADH_simple_molecule_cell: level 1 if sa47 = 1 and sa45 = 1 and sa10 = 1; otherwise 0
   inputs: 2AMA_simple_molecule (activates), NAD+_simple_molecule_cell (activates), H2O_simple_molecule_cell (activates)
   Reactome ID:R-HSA-71239.2
- NAD+_simple_molecule_cell: level 1 if sa200 = 1 and sa204 = 1 and sa197 = 1 and sa10 = 1 and sa208 = 1 or sa223 = 1 and sa204 = 1 and csa16 = 1; otherwise 0
   inputs: NAAD_simple_molecule_cell (activates), ATP_simple_molecule_cell (activates), L-Gln_simple_molecule (activates), H2O_simple_molecule_cell (activates), NADSYN1 hexamer (activates), NMN_simple_molecule_cell (activates), NMNAT2:Mg2+_complex (activates)
   Reactome ID: R-HSA-197271.2 Reactome ID: R-HSA-8939959.2
- 2AMA_simple_molecule: level 1 if sa38 = 1 and sa37 = 1; otherwise 0
   inputs: ACS_simple_molecule (activates), ACMSD (activates)
   Reactome ID:R-HSA-71223.2
- 2AM_simple_molecule: level 1 if sa47 = 1 and sa45 = 1 and sa10 = 1; otherwise 0
   inputs: 2AMA_simple_molecule (activates), NAD+_simple_molecule_cell (activates), H2O_simple_molecule_cell (activates)
   Reactome ID:R-HSA-71239.2
- iNOS_rna: level 1 if (sa62 = 1 or csa36 = 1) and sa362 = 0; otherwise 0
   inputs: IFN-G (activates), Nf-KB Complex_complex (activates), CO_simple_molecule (inhibits)
   PMID 9126284, PMID 15249210
- iNOS: level 1 if sa59 = 1; otherwise 0
   inputs: iNOS_rna (activates)
- NO_simple_molecule: level 1 if sa378 = 1 and sa24 = 1 and sa4 = 1 and sa60 = 1; otherwise 0
   inputs: L-Arginine_simple_molecule (activates), NADPH_simple_molecule_cell (activates), O2_simple_molecule (activates), iNOS (activates)
   PMID 15249210, PMID 11463332
- IDO1_rna: level 1 if sa62 = 1 and sa64 = 0; otherwise 0
   inputs: NO_simple_molecule (inhibits), IFN-G (activates)
   PMID 23476103, PMID 15249210, PMID 9126284
- PPi (3-)_simple_molecule: level 1 if sa95 = 1 and sa94 = 1 and csa3 = 1; otherwise 0
   inputs: NAMN_simple_molecule_mitochondrial matrix (activates), ATP_simple_molecule_mitochondrial matrix (activates), NMNAT3:Mg2+_complex (activates)
   Reactome ID:R-HSA-200474.4
- NAAD_simple_molecule_mitochondrial matrix: level 1 if sa95 = 1 and sa94 = 1 and csa3 = 1; otherwise 0
   inputs: NAMN_simple_molecule_mitochondrial matrix (activates), ATP_simple_molecule_mitochondrial matrix (activates), NMNAT3:Mg2+_complex (activates)
   Reactome ID:R-HSA-200474.4
- H+_ion_mitochondrial matrix: level 1 if sa101 = 1 and sa94 = 1 and sa106 = 1 or sa108 = 1 and sa94 = 1 and sa324 = 1; otherwise 0
   inputs: S-NADPHX_simple_molecule (activates), ATP_simple_molecule_mitochondrial matrix (activates), CARKD (activates), NAD+_simple_molecule_mitochondrial matrix (activates), NADK2 (activates)
   Reactome ID:R-HSA-6806967.2 Reactome ID:R-HSA-8955030.1
- ADP_simple_molecule_mitochondrial matrix: level 1 if sa101 = 1 and sa94 = 1 and sa106 = 1 or sa108 = 1 and sa94 = 1 and sa324 = 1; otherwise 0
   inputs: S-NADPHX_simple_molecule (activates), ATP_simple_molecule_mitochondrial matrix (activates), CARKD (activates), NAD+_simple_molecule_mitochondrial matrix (activates), NADK2 (activates)
   Reactome ID:R-HSA-6806967.2 Reactome ID:R-HSA-8955030.1
- NADPH_simple_molecule_mitochondrial matrix: level 1 if sa101 = 1 and sa94 = 1 and sa106 = 1; otherwise 0
   inputs: S-NADPHX_simple_molecule (activates), ATP_simple_molecule_mitochondrial matrix (activates), CARKD (activates)
   Reactome ID:R-HSA-6806967.2
- S-NADPHX_simple_molecule: level 1 if sa102 = 1 and sa329 = 1; otherwise 0
   inputs: R-NADPHX_simple_molecule (activates), APOA1BP (activates)
   Reactome ID:R-HSA-6806966.2
- NADP+_simple_molecule_mitochondrial matrix: level 1 if sa108 = 1 and sa94 = 1 and sa324 = 1; otherwise 0
   inputs: NAD+_simple_molecule_mitochondrial matrix (activates), ATP_simple_molecule_mitochondrial matrix (activates), NADK2 (activates)
   Reactome ID:R-HSA-8955030.1
- Pi_simple_molecule: level 1 if sa101 = 1 and sa94 = 1 and sa106 = 1; otherwise 0
   inputs: S-NADPHX_simple_molecule (activates), ATP_simple_molecule_mitochondrial matrix (activates), CARKD (activates)
   Reactome ID:R-HSA-6806967.2
- NCA_simple_molecule: level 1 if sa268 = 1; otherwise 0
   inputs: SLC22A13 (activates)
   Reactome ID: R-HSA-8869603.2
- PPi_simple_molecule: level 1 if (sa188 = 1 or sa191 = 1) and sa189 = 1 and sa187 = 1 and sa25 = 1 or sa221 = 1 and sa187 = 1 and sa206 = 1 or sa200 = 1 and sa204 = 1 and sa197 = 1 and sa10 = 1 and sa208 = 1; otherwise 0
   inputs: NCA_simple_molecule (activates), PRPP_simple_molecule (activates), H+_ion_cell (activates), NAPRT1 (activates), Mg2+_ion (activates), NAM_simple_molecule_cell (activates), NAMPT (activates), NAAD_simple_molecule_cell (activates), ATP_simple_molecule_cell (activates), L-Gln_simple_molecule (activates), H2O_simple_molecule_cell (activates), NADSYN1 hexamer (activates)
   Reactome ID: R-HSA-197186.3 Reactome ID: R-HSA-197250.2 Reactome ID: R-HSA-197271.2
- NAMN_simple_molecule_cell: level 1 if sa224 = 1 and sa204 = 1 and sa236 = 1 or sa224 = 1 and sa204 = 1 and sa215 = 1 or (sa188 = 1 or sa191 = 1) and sa189 = 1 and sa187 = 1 and sa25 = 1 or sa221 = 1 and sa187 = 1 and sa206 = 1 or sa41 = 1 and sa187 = 1 and sa25 = 1 and sa207 = 1; otherwise 0
   inputs: NAR_simple_molecule (activates), ATP_simple_molecule_cell (activates), NMRK1 (activates), NMRK2 (activates), NCA_simple_molecule (activates), PRPP_simple_molecule (activates), H+_ion_cell (activates), NAPRT1 (activates), Mg2+_ion (activates), NAM_simple_molecule_cell (activates), NAMPT (activates), QUIN_simple_molecule (activates), QPRT (activates)
   Reactome ID: R-HSA-8869606.3 Reactome ID: R-HSA-8869607.3 Reactome ID: R-HSA-197186.3 Reactome ID: R-HSA-197250.2 Reactome ID: R-HSA-197268.3
- NAAD_simple_molecule_cell: level 1 if sa199 = 1 and csa16 = 1; otherwise 0
   inputs: NAMN_simple_molecule_cell (activates), NMNAT2:Mg2+_complex (activates)
   Reactome ID: R-HSA-197235.5
- PPi(3-)_simple_molecule_cell: level 1 if sa199 = 1 and csa16 = 1 or sa223 = 1 and sa204 = 1 and csa16 = 1; otherwise 0
   inputs: NAMN_simple_molecule_cell (activates), NMNAT2:Mg2+_complex (activates), NMN_simple_molecule_cell (activates), ATP_simple_molecule_cell (activates)
   Reactome ID: R-HSA-197235.5 Reactome ID: R-HSA-8939959.2
- L-Glu_simple_molecule: level 1 if sa200 = 1 and sa204 = 1 and sa197 = 1 and sa10 = 1 and sa208 = 1; otherwise 0
   inputs: NAAD_simple_molecule_cell (activates), ATP_simple_molecule_cell (activates), L-Gln_simple_molecule (activates), H2O_simple_molecule_cell (activates), NADSYN1 hexamer (activates)
   Reactome ID: R-HSA-197271.2
- AMP_simple_molecule_cell: level 1 if sa200 = 1 and sa204 = 1 and sa197 = 1 and sa10 = 1 and sa208 = 1; otherwise 0
   inputs: NAAD_simple_molecule_cell (activates), ATP_simple_molecule_cell (activates), L-Gln_simple_molecule (activates), H2O_simple_molecule_cell (activates), NADSYN1 hexamer (activates)
   Reactome ID: R-HSA-197271.2
- ADP_simple_molecule_cell: level 1 if sa238 = 1 and sa204 = 1 and sa236 = 1 or sa238 = 1 and sa204 = 1 and sa215 = 1 or sa224 = 1 and sa204 = 1 and sa236 = 1 or sa224 = 1 and sa204 = 1 and sa215 = 1 or sa45 = 1 and sa204 = 1 and csa17 = 1; otherwise 0
   inputs: NR_simple_molecule (activates), ATP_simple_molecule_cell (activates), NMRK1 (activates), NMRK2 (activates), NAR_simple_molecule (activates), NAD+_simple_molecule_cell (activates), NADK:Zn2+ tetramer_complex (activates)
   Reactome ID: R-HSA-8869633.3 Reactome ID: R-HSA-8869627.3 Reactome ID: R-HSA-8869606.3 Reactome ID: R-HSA-8869607.3 Reactome ID: R-HSA-197198.2
- MNA_simple_molecule: level 1 if sa221 = 1 and sa232 = 1 and sa214 = 1; otherwise 0
   inputs: NAM_simple_molecule_cell (activates), AdoMet_simple_molecule (activates), NNMT (activates)
   Reactome ID: R-HSA-5359451.1
- NAM_simple_molecule_cell: level 1 if sa233 = 1 and sa45 = 1 and sa209 = 1; otherwise 0
   inputs: (ADP-D-ribosyl)(n)-acceptor_simple_molecule (activates), NAD+_simple_molecule_cell (activates), PARPs (activates)
   Reactome ID: R-HSA-8938073.1
- NMN_simple_molecule_cell: level 1 if sa238 = 1 and sa204 = 1 and sa236 = 1 or sa238 = 1 and sa204 = 1 and sa215 = 1; otherwise 0
   inputs: NR_simple_molecule (activates), ATP_simple_molecule_cell (activates), NMRK1 (activates), NMRK2 (activates)
   Reactome ID: R-HSA-8869633.3 Reactome ID: R-HSA-8869627.3
- AdoHcy_simple_molecule: level 1 if sa221 = 1 and sa232 = 1 and sa214 = 1; otherwise 0
   inputs: NAM_simple_molecule_cell (activates), AdoMet_simple_molecule (activates), NNMT (activates)
   Reactome ID: R-HSA-5359451.1
- (ADP-D-ribosyl)(n+1)-acceptor_simple_molecule: level 1 if sa233 = 1 and sa45 = 1 and sa209 = 1; otherwise 0
   inputs: (ADP-D-ribosyl)(n)-acceptor_simple_molecule (activates), NAD+_simple_molecule_cell (activates), PARPs (activates)
   Reactome ID: R-HSA-8938073.1
- H+_ion_human host: level 1 if sa256 = 1 and sa255 = 1 and sa264 = 1 or sa256 = 1 and sa255 = 1 and sa265 = 1; otherwise 0
   inputs: NAD+_simple_molecule_human host (activates), H2O_simple_molecule_human host (activates), BST1 (activates), CD38 (activates)
   Reactome ID:R-HSA-8870346.2 Reactome ID:R-HSA-8938076.1
- NAM_simple_molecule_human host: level 1 if sa256 = 1 and sa255 = 1 and sa264 = 1 or sa256 = 1 and sa255 = 1 and sa265 = 1; otherwise 0
   inputs: NAD+_simple_molecule_human host (activates), H2O_simple_molecule_human host (activates), BST1 (activates), CD38 (activates)
   Reactome ID:R-HSA-8870346.2 Reactome ID:R-HSA-8938076.1
- H2O2_simple_molecule: level 1 if sa249 = 1 and sa250 = 1 and sa251 = 1 and csa20 = 1; otherwise 0
   inputs: dh-beta-NAD_simple_molecule (activates), O2_ion (activates), H+_ion_human host (activates), RNLS:FAD_complex (activates)
   Reactome ID:R-HSA-8956458.1
- NAD+_simple_molecule_human host: level 1 if sa249 = 1 and sa250 = 1 and sa251 = 1 and csa20 = 1; otherwise 0
   inputs: dh-beta-NAD_simple_molecule (activates), O2_ion (activates), H+_ion_human host (activates), RNLS:FAD_complex (activates)
   Reactome ID:R-HSA-8956458.1
- ADP-ribose_simple_molecule: level 1 if sa256 = 1 and sa255 = 1 and sa264 = 1 or sa256 = 1 and sa255 = 1 and sa265 = 1; otherwise 0
   inputs: NAD+_simple_molecule_human host (activates), H2O_simple_molecule_human host (activates), BST1 (activates), CD38 (activates)
   Reactome ID:R-HSA-8870346.2 Reactome ID:R-HSA-8938076.1
- Pi_ion: level 1 if sa256 = 1 and sa255 = 1 and csa35 = 1 or sa260 = 1 and sa255 = 1 and csa35 = 1; otherwise 0
   inputs: NAD+_simple_molecule_human host (activates), H2O_simple_molecule_human host (activates), NT5E:Zn2+_complex (activates), NMN_simple_molecule_human host (activates)
   Reactome ID:R-HSA-8940070.2 Reactome ID:R-HSA-8940074.4
- NMN_simple_molecule_human host: level 1 if sa256 = 1 and sa255 = 1 and csa35 = 1; otherwise 0
   inputs: NAD+_simple_molecule_human host (activates), H2O_simple_molecule_human host (activates), NT5E:Zn2+_complex (activates)
   Reactome ID:R-HSA-8940070.2
- NRNAM_simple_molecule: level 1 if sa260 = 1 and sa255 = 1 and csa35 = 1; otherwise 0
   inputs: NMN_simple_molecule_human host (activates), H2O_simple_molecule_human host (activates), NT5E:Zn2+_complex (activates)
   Reactome ID:R-HSA-8940074.4
- NMNH_simple_molecule: level 1 if sa286 = 1 and sa288 = 1 and sa284 = 1 and sa289 = 1; otherwise 0
   inputs: NADH_simple_molecule_peroxisome (activates), AMP_simple_molecule_peroxisome (activates), H2O_simple_molecule_peroxisome (activates), NUDT12 (activates)
   Reactome ID:R-HSA-6809287.2
- H+_ion_peroxisome: level 1 if sa286 = 1 and sa288 = 1 and sa284 = 1 and sa289 = 1; otherwise 0
   inputs: NADH_simple_molecule_peroxisome (activates), AMP_simple_molecule_peroxisome (activates), H2O_simple_molecule_peroxisome (activates), NUDT12 (activates)
   Reactome ID:R-HSA-6809287.2
- NAAD_simple_molecule_nucleus: level 1 if sa291 = 1 and sa293 = 1 and csa26 = 1; otherwise 0
   inputs: NAMN_simple_molecule_nucleus (activates), ATP_simple_molecule_nucleus (activates), NMNAT1:Zn2+_complex (activates)
   Reactome ID:R-HSA-200512.4
- PPi(3-)_simple_molecule_nucleus: level 1 if sa291 = 1 and sa293 = 1 and csa26 = 1; otherwise 0
   inputs: NAMN_simple_molecule_nucleus (activates), ATP_simple_molecule_nucleus (activates), NMNAT1:Zn2+_complex (activates)
   Reactome ID:R-HSA-200512.4
- PGI2_simple_molecule: level 1 if sa317 = 1 and sa339 = 1; otherwise 0
   inputs: PGH2_simple_molecule (activates), PTGIS (activates)
   Reactome ID:R-HSA-76496.2
- PGH2_simple_molecule: level 1 if (sa315 = 1 or sa220 = 1) and sa321 = 1 and sa320 = 1 and sa319 = 1 and csa34 = 0; otherwise 0
   inputs: PGG2_simple_molecule (activates), e-_ion (activates), H+_ion_endoplasmic reticulum (activates), PTGS2 (activates), PTCS2:celecoxib_complex (inhibits), MNA_simple_molecule (activates)
   Reactome ID:R-HSA-2309773.4
- H2O_simple_molecule_endoplasmic reticulum: level 1 if (sa315 = 1 or sa220 = 1) and sa321 = 1 and sa320 = 1 and sa319 = 1 and csa34 = 0; otherwise 0
   inputs: PGG2_simple_molecule (activates), e-_ion (activates), H+_ion_endoplasmic reticulum (activates), PTGS2 (activates), PTCS2:celecoxib_complex (inhibits), MNA_simple_molecule (activates)
   Reactome ID:R-HSA-2309773.4
- monocarboxylates transported by SLC5A8_simple_molecule_cell: level 1 if sa338 = 1 and sa336 = 1 and sa269 = 1; otherwise 0
   inputs: monocarboxylates transported by SLC5A8_simple_molecule_human host (activates), Na+_ion_human host (activates), SLC5A8 (activates)
   Reactome ID: R-HSA-429749.2
- Na+_ion_cell: level 1 if sa338 = 1 and sa336 = 1 and sa269 = 1; otherwise 0
   inputs: monocarboxylates transported by SLC5A8_simple_molecule_human host (activates), Na+_ion_human host (activates), SLC5A8 (activates)
   Reactome ID: R-HSA-429749.2
- HMOX1_rna: level 1 if sa62 = 1 or sa64 = 1 or sa31 = 1; otherwise 0
   inputs: IFN-G (activates), NO_simple_molecule (activates), 3HAA_simple_molecule (activates)
   PMID 15249210, PMID 11287117, PMID 12706494
- HMOX1_cell (sa351): level 1 if sa341 = 1; otherwise 0
   inputs: HMOX1_rna (activates)
- HMOX1_cell (sa352): level 1 if sa351 = 1 and sa350 = 1; otherwise 0
   inputs: HMOX1_cell (sa351) (activates), Orf3a (activates)
   Could not find this site in identifiers.org. This interaction is described in the Gordon et.al. preprint. https://www.biorxiv.org/content/10.1101/2020.03.22.002386v3
- Fe2+_ion: level 1 if sa355 = 1 and sa4 = 1 and sa24 = 1 and sa352 = 1; otherwise 0
   inputs: Heme_simple_molecule (activates), O2_simple_molecule (activates), NADPH_simple_molecule_cell (activates), HMOX1_cell (sa352) (activates)
   Reactome ID:R-HSA-189398.2
- Biliverdin_simple_molecule: level 1 if sa355 = 1 and sa4 = 1 and sa24 = 1 and sa352 = 1; otherwise 0
   inputs: Heme_simple_molecule (activates), O2_simple_molecule (activates), NADPH_simple_molecule_cell (activates), HMOX1_cell (sa352) (activates)
   Reactome ID:R-HSA-189398.2
- CO_simple_molecule: level 1 if sa355 = 1 and sa4 = 1 and sa24 = 1 and sa352 = 1; otherwise 0
   inputs: Heme_simple_molecule (activates), O2_simple_molecule (activates), NADPH_simple_molecule_cell (activates), HMOX1_cell (sa352) (activates)
   Reactome ID:R-HSA-189398.2
- Effector T-cell apoptosis_phenotype: level 1 if sa2 = 0; otherwise 0
   inputs: L-Tryptophan_simple_molecule_human host (inhibits)
   PMID 21041655
- CA_simple_molecule: level 1 if sa31 = 1; otherwise 0
   inputs: 3HAA_simple_molecule (activates)
   PMID 17476692
- Th1 cell cytokine production_phenotype: level 1 if sa31 = 0; otherwise 0
   inputs: 3HAA_simple_molecule (inhibits)
   PMID 23123095
- T-cell apoptosis_phenotype: level 1 if sa31 = 1 and sa32 = 1 and sa17 = 1 or sa373 = 1; otherwise 0
   inputs: 3HAA_simple_molecule (activates), 3HKYN_simple_molecule (activates), L-Kynurenine_simple_molecule (activates), CA_simple_molecule (activates)
   PMID 12186837, PMID 17476692
- Dendritic cell maturation_phenotype: level 1 if sa32 = 1 and sa31 = 1; otherwise 0
   inputs: 3HKYN_simple_molecule (activates), 3HAA_simple_molecule (activates)
   PMID 17948274
- Citrulline_simple_molecule: level 1 if sa378 = 1 and sa24 = 1 and sa4 = 1 and sa60 = 1; otherwise 0
   inputs: L-Arginine_simple_molecule (activates), NADPH_simple_molecule_cell (activates), O2_simple_molecule (activates), iNOS (activates)
   PMID 15249210, PMID 11463332